MNXR150060: beta-ketoacyl-[acyl-carrier-protein] synthase I

Reaction: CO2 (MNXM13) + 3-Oxooctadecanoyl-[acp] (MNXM725969) + acyl carrier protein = palmitoyl-[acyl-carrier protein] (MNXM728536) + Malonyl-[acyl-carrier protein] (MNXM731938)
Not balanced or not checked.
Compounds:
- CO2 (MNXM13; chebi:16526), CO2, charge 0, SMILES O=C=O
- 3-Oxooctadecanoyl-[acp] (MNXM725969; sabiorkM:26376)
- acyl carrier protein (named as in the source reaction)
- palmitoyl-[acyl-carrier protein] (MNXM728536; chebi:5697), C16H31OS*, charge 0, SMILES [*]SC(=O)CCCCCCCCCCCCCCC
- Malonyl-[acyl-carrier protein] (MNXM731938; sabiorkM:5446), C3H3O4*, charge 0, SMILES [*]OC(=O)CC(=O)O
EC numbers: 2.3.1.41 (beta-ketoacyl-[acyl-carrier-protein] synthase I)

The same reaction in each source database:
- SABIO-RK 11307: Malonyl-[acyl-carrier protein] + Hexadecanoyl-[acp] = CO2 + Holo-[acyl-carrier protein] + 3-Oxooctadecanoyl-[acp]
